Reaction: L-threonine [side 1] + L-isoleucine [side 2] = L-threonine [side 2] + L-isoleucine [side 1]
Mass and charge balanced. Transport between compartments.

The same reaction in each source database:
- BiGG: L-Threonine [cytosol] + L-Isoleucine [extracellular] = L-Isoleucine [cytosol] + L-Threonine [extracellular]
- VMH: L-threonine [extracellular] + L-isoleucine [cytosol] => L-threonine [cytosol] + L-isoleucine [extracellular]

Names: Amino Acid-Polyamine-Organocation (APC)
EC numbers: 2.A.3.8.1
Source identifiers: BiGG r1661, VMH r1661
MetaNetX MNXR105605
